Gene networks and canonical pathways generated by Ingenuity Pathway Analysis
Differentially Expressed Genes and Molecular Pathways in an Autochthonous Mouse Prostate Cancer Model. Shiv Verma, et al. Front Genet. 2019;10:235. PMC6445055, F6

Gene networks and canonical pathways generated by Ingenuity Pathway Analysis. (A) Upregulated gene network (B) downregulated gene network including proteins and enzymes, G-protein coupled receptors and different regulators and receptors compared between TRAMP mice and non-transgenic littermates. Solid and dotted lines imply direct and indirect relationships between proteins. The intensity of the node color (red) indicated the degree of upregulation and pink color is designated as cancer associated molecules/pathways. The node shapes denote enzymes, phosphatases, kinases, peptidases, G-protein coupled receptor, transmembrane receptor, cytokines, growth factor, ion channel, transporter, translation factor, nuclear receptor, transcription factor.

Candidate Homo sapiens genes, from OCR of the figure and alias matching: CP, MRTO4, VHL, SPCS2, EZH2, MAL2, RPL10A, HOTAIR, SP110, RPL30, VDAC3
